# EIF4E2/GIGYF2 complex
Type: complex
Organism: Homo sapiens
Identifier: SIGNOR-C257
Members: EIF4E2, GIGYF2

Targets:
- EIF4E2/GIGYF2 complex (complex) down-regulates Protein_synthesis (phenotype) (indirect). PMID 22751931